Type: synthetic organic

Targets:
1. CDC like kinase 4 [CLK4] (inhibitor, inhibition; pIC50 6.1; human; PMID 29526098)
2. MAPK interacting serine/threonine kinase 1 [MKNK1] (inhibitor, inhibition; pIC50 8.6; human; PMID 29526098)
3. MAPK interacting serine/threonine kinase 2 [MKNK2] (inhibitor, inhibition; pIC50 9.0; human; PMID 29526098)
4. serine/threonine kinase 17a [STK17A] (inhibitor, inhibition; pIC50 6.9; human; PMID 29526098)

Ligand: tomivosertib